MNXR202021: reaction in the MetaNetX namespace

Reaction: diphosphate (MNXM11) + [(1'E)-3'-hydroxy-3',7'-dimethylocta-1',6'-dien-1'-yl]-quinolinone B (MNXM1378076) = dimethylallyl diphosphate (MNXM132) + yaequinolone E (MNXM1378075) + H2O (WATER)
Mass and charge balanced.
Compounds:
- diphosphate (MNXM11; chebi:33019), HO7P2, charge -3, SMILES [H]OP(=O)([O-])OP(=O)([O-])[O-]
- [(1'E)-3'-hydroxy-3',7'-dimethylocta-1',6'-dien-1'-yl]-quinolinone B (MNXM1378076; chebi:193078), C27H33NO6, charge 0, SMILES COC1=CC=C([C@@]2(O)C3=C(C=CC(/C=C/C(C)(O)CCC=C(C)C)=C3O)NC(=O)[C@@H]2OC)C=C1
- dimethylallyl diphosphate (MNXM132; chebi:57623), C5H9O7P2, charge -3, SMILES CC(C)=CCOP(=O)([O-])OP(=O)([O-])[O-]
- yaequinolone E (MNXM1378075; chebi:193077), C22H23NO5, charge 0, SMILES C=C(C)/C=C/C1=C(O)C2=C(C=C1)NC(=O)[C@H](OC)[C@@]2(O)C1=CC=C(OC)C=C1
- H2O (WATER; mnx:WATER), H2O, charge 0, SMILES [H]O[H]
EC numbers: 2.5.1

The same reaction in each source database:
- MetaCyc RXN-23344: yaequinolone E + prenyl diphosphate + H2O => (2E)-4,8-dimethyl-4-hydroxynona-2,7-dienyl-quinolinone B + diphosphate
- Rhea 74007: yaequinolone E + dimethylallyl diphosphate + H2O = [(1'E)-3'-hydroxy-3',7'-dimethylocta-1',6'-dien-1'-yl]-quinolinone B + diphosphate
